Source: MetaCyc pathway diagram

Processes:
1. isobutanoate + ATP + coenzyme A => AMP + diphosphate + isobutanoyl-CoA
   catalysed by: isobutanoate/2-methylbutanoate--CoA ligase
2. 3 H+ + isobutanoyl-CoA + 3 malonyl-CoA => phlorisobutanophenone + 4 coenzyme A + 3 CO2
   catalysed by: BUS [cytoplasm]; 2-acylphloroglucinol synthase
3. phlorisobutanophenone + DMAPP => 4-prenylphlorisobutyrophenone + diphosphate + H+
   catalysed by: 2-acylphloroglucinol 4-prenyltransferase [plastid membrane]; 2-acylphloroglucinol 4-prenyltransferase (needs or is activated by Fe2+)
4. 4-prenylphlorisobutyrophenone + DMAPP => deoxycohumulone + diphosphate
   catalysed by: 2-acyl-4-prenylphloroglucinol 6-prenyltransferase
5. deoxycohumulone + A(H2) + O2 => H2O + A + cohumulone
   catalysed by: 2-acyl-4,6-diprenylphloroglucinol hydroxylase
6. deoxycohumulone + DMAPP => diphosphate + colupulone
   catalysed by: 2-acyl-4-prenylphloroglucinol 6-prenyltransferase

Pathway name: colupulone and cohumulone biosynthesis

Identifier: PWY-5133
